MNXR194556: reaction in the MetaNetX namespace

Reaction: kynurenate + L-tyrosine + H2O = 3-(4-hydroxyphenyl)pyruvate + L-kynurenine
Mass and charge balanced.
Compounds:
- kynurenate (MNXM1113; chebi:58454), C10H6NO3, charge -1, SMILES O=C([O-])C1=NC2=C(C=CC=C2)C(O)=C1
- L-tyrosine (MNXM76; chebi:58315), C9H11NO3, charge 0, SMILES [NH3+][C@@H](CC1=CC=C(O)C=C1)C(=O)[O-]
- H2O (WATER; mnx:WATER), H2O, charge 0, SMILES [H]O[H]
- 3-(4-hydroxyphenyl)pyruvate (MNXM153; chebi:36242), C9H7O4, charge -1, SMILES O=C([O-])C(=O)CC1=CC=C(O)C=C1
- L-kynurenine (MNXM733142; chebi:57959), C10H12N2O3, charge 0, SMILES NC1=CC=CC=C1C(=O)C[C@H]([NH3+])C(=O)[O-]

The same reaction in each source database:
- Rhea 66100: 3-(4-hydroxyphenyl)pyruvate + L-kynurenine = kynurenate + L-tyrosine + H2O
